# probable hydrolase (PA2974)

Organism: Pseudomonas aeruginosa PAO1
Location: Cytoplasmic
General function: metabolic process
Specific function: hydrolase activity

## Gene Ontology
Function: hydrolase activity
Process: metabolic process